Predicted human protein complexes, hu.MAP 2.0, confidence level 2 of 5 (1 is the highest)

Complex 02154: ARHGAP21, SAPCD1
Complex 02166: MYBL2, LIN37, LIN52, LIN54, LIN9
Complex 02167: PNLIPRP2, PNLIP
Complex 02173: SIPA1L3, SIPA1L2, DYRK1A, LZTS1, LZTS2
Complex 02174: SMARCC2, SMARCA2, SMARCD3, SMARCB1, SMARCD2, SMARCE1, SMARCC1, SMARCA4, ACTL6A, ARID1A, ARID1B, PBRM1, ARID2, BCL7B, BCL7C, BCL7A, DPF3, BRD7, DPF2
Complex 02176: SUSD5, FCN2, FCN1
Complex 02184: ANXA11, ANXA7
Complex 02187: PCK2, ADA
Complex 02209: PPIAL4C, PPIAL4E, PPIAL4G
Complex 02212: DEFA1;DEFA1B, DEFA1
Complex 02218: AKR7A2, AKR7A3, AKR7L
Complex 02219: RAB40AL, RAB40A
Complex 02220: TRIM10, TRIM44, DACH1
Complex 02222: FKBP1B, FABP5
Complex 02225: NFATC2IP, TCEA1
Complex 02251: ADH1C, ADH1B, XYLT1
Complex 02255: TFCP2L1, TFCP2, UBP1
Complex 02259: CTNNA3, CDH12, CDH4, CDH3
Complex 02261: SRSF2, SRSF1, RBMX, CLK3, SAFB
Complex 02265: SPECIALin_UniProt_but_no_gene, UBE2K
Complex 02270: TSPAN5, NAT8L
Complex 02272: ZC3H11A, DDX39B, THOC1
Complex 02273: CLIC6, CLIC4
Complex 02276: ANP32E, ANP32B
Complex 02278: ANKRD29, ADD3
Complex 02282: POLR2G, RPAP2, GPN3, GPN1
Complex 02286: DCUN1D5, PNKD
Complex 02287: CENPA, HJURP
Complex 02288: SUMO3, SGTA
Complex 02291: SPDL1, FNTA, FNTB
Complex 02294: NUP205, NUP188, NUP93
Complex 02304: TAF9B, TAF8, TAF6, TAF5
Complex 02306: IL17A, IL2
Complex 02318: CTDSPL, CDCA3
Complex 02325: PPP2R5E, PPP2R1A, PPP2R1B
Complex 02328: DNAAF10, PIH1D1, PFDN2, RPAP3, PDRG1, URI1, UXT
Complex 02331: CLEC12A, XPO5
Complex 02338: PIK3R4, PIK3C3, BECN1, NRBF2, ATG14
Complex 02341: KLHDC3, BRAP, CUL2
Complex 02347: CIAPIN1, GLRX3, NDOR1